Dihydroergotamine
organism not stated, Comparative Toxicogenomics Database, MeSH D004087

Interactions in context:
- Dihydroergotamine binds to and results in increased activity of HTR2B protein (PMID 17202450)
